Reaction: NADH (MNXM10) + cis-9-octadecenal (MNXM737572) = octadecan-1-ol (MNXM82720) + NAD(+) (MNXM8)
Not balanced or not checked.
Compounds:
- NADH (MNXM10; chebi:57945), C21H27N7O14P2, charge -2, SMILES NC(=O)C1=CN([C@@H]2O[C@H](COP(=O)([O-])OP(=O)([O-])OC[C@H]3O[C@@H](N4C=NC5=C4N=CN=C5N)[C@H](O)[C@@H]3O)[C@@H](O)[C@H]2O)C=CC1
- cis-9-octadecenal (MNXM737572; metacycM:CPD-12667), C18H34O, charge 0, SMILES CCCCCCCC/C=C\CCCCCCCC=O
- octadecan-1-ol (MNXM82720; chebi:32154), C18H38O, charge 0, SMILES CCCCCCCCCCCCCCCCCCO
- NAD(+) (MNXM8; chebi:57540), C21H26N7O14P2, charge -1, SMILES NC(=O)C1=CC=C[N+]([C@@H]2O[C@H](COP(=O)([O-])OP(=O)([O-])OC[C@H]3O[C@@H](N4C=NC5=C4N=CN=C5N)[C@H](O)[C@@H]3O)[C@@H](O)[C@H]2O)=C1

The same reaction in each source database:
- ModelSEED: NAD + 1-octadecanol = NADH + 3 H+ + 9-octadecenal

Names: alcohol dehydrogenase [NAD(P)+]; ALCOHOL-DEHYDROGENASE-NADP+-RXN.c.metaexp.CPD-12667_CPD-7873_NAD_NADH; alcohol dehydrogenase [NAD(P)]; alcohol:NAD(P)+ oxidoreductase; aldehyde reductase (NADPH/NADH); retinal reductase; alcohol dehydrogenase [NAD(P)(+)]
EC numbers: 1.1.1.71 (alcohol dehydrogenase [NAD(P)(+)])
Source identifiers: ModelSEED rxn35921
MetaNetX MNXR181257
